pyrethrin I biosynthesis (MetaCyc pathway)

6 reactions in ModelSEED biochemistry, ordered through shared intermediates.

1. 2 DMAPP => PPi + Chrysanthemyl diphosphate
  dimethylallyl-diphosphate:dimethylallyl-diphosphate dimethylallyltransferase (chrysanthemyl-diphosphate-forming), rxn14286; EC 2.5.1.67
2. H2O + Chrysanthemyl diphosphate => PPi + Chrysanthemic acid
  RXN-12676.c, rxn23096
3. 12-OPDA => (S)-pyrethrolone
  RXN-12677.c, rxn23097
4. (S)-pyrethrolone + (1R,3R)-chrysanthemoyl CoA <=> CoA + Pyrethrin I
  unnamed reaction, rxn41319; dG'0 0.2 +/- 0.6 kcal/mol (eQuilibrator)
5. H2O + Pyrethrin I => H+ + Chrysanthemic acid + (S)-pyrethrolone
  RXN-12678.c, rxn23098; dG'0 -7.2 +/- 0.6 kcal/mol (eQuilibrator)
6. H2O + CoA + Chrysanthemyl diphosphate => PPi + 4 H+ + (1R,3R)-chrysanthemoyl CoA
  unnamed reaction, rxn47839

Classes: Secondary Metabolite Biosynthesis